GADD45B (growth arrest and DNA-damage-inducible, beta)
Signalling relations curated in SPIKE. Organism: Homo sapiens.

- Member of: GADD45s (family)
- Upstream: NFkB activates (+) GADD45B by transcription regulation [Jin R 2002, PMID 12162804]
- Downstream: GADD45B activates (+) MAP3K4 by physical interaction [Takekawa M 1998, PMID 9827804]
- Interacts with: MAP3K4 (Y2H) [PMID 17145710]; GADD45GIP1 [PMID 12716909]; MAP2K6 (Y2H) [PMID 17145710]